Reaction: Penicilloic acid = penam + H2O
Not balanced or not checked.
Compounds:
- Penicilloic acid (MNXM727599; keggC:C06567), C8H13N2O4S*, charge 0, SMILES [*]N[C@H](C(=O)O)[C@@H]1N[C@@H](C(=O)O)C(C)(C)S1
- penam (MNXM73074; chebi:35991), C5H7NOS, charge 0, SMILES O=C1C[C@H]2SCCN12
- H2O (WATER; mnx:WATER), H2O, charge 0, SMILES [H]O[H]

The same reaction in each source database:
- ModelSEED: H2O + Penam = H+ + Penicilloic acid

Names: Penicillin hydrolase; R06363; beta-lactamase
EC numbers: 3.5.2.6 (beta-lactamase)
Source identifiers: ModelSEED rxn07099
MetaNetX MNXR135494
